# Cyclophenazine hydrochloride (USAN)
KEGG drug D02653

Properties:
  Formula: C23H26F3N3S. 2HCl
  Exact mass: 505.1333
  Mol weight: 506.45

Efficacy:
  Antipsychotic

Class:
  Neuropsychiatric agent
  DG03200  Antipsychotic agent
  DG01905  Phenothiazine antipsychotics

Classification:
  Drug groups > Neuropsychiatric agent > DG03200  Antipsychotic agent > DG01905  Phenothiazine antipsychotics

Comment:
  Phenothiazine derivative

Cross-references:
  CAS: 15686-74-5
  PubChem: 17396823
  LigandBox: D02653
  J-GLOBAL: J243.841K
